Pathway: heparin biosynthesis
Organism: Xenopus laevis (African clawed frog)

Class: Glycan metabolism

Member: Bifunctional heparan sulfate N-deacetylase/N-sulfotransferase 1, gene ndst1, UniProt Q6GQK9, EC 3.5.1.-, 2.8.2.8
  alpha-D-glucosaminyl-[heparan sulfate](n) + 3'-phosphoadenylyl sulfate => N-sulfo-alpha-D-glucosaminyl-[heparan sulfate](n) + adenosine 3',5'-bisphosphate + 2 H(+) [RHEA:21980]
  Location: Golgi apparatus membrane; Single-pass type II membrane protein. Golgi apparatus, trans-Golgi network membrane; Single-pass type II membrane protein
  Function: Essential bifunctional enzyme that catalyzes both the N-deacetylation and the N-sulfation of glucosamine (GlcNAc) of the glycosaminoglycan in heparan sulfate. Modifies the GlcNAc-GlcA disaccharide repeating sugar backbone to make N-sulfated heparosan, a prerequisite substrate for later modifications in heparin biosynthesis. Plays a role in determining the extent and pattern of sulfation of heparan sulfate.
  Evidence for the pathway: by similarity
